Participants:
- N(1)-methylpseudouridine(1191) in yeast 18S rRNA: GENERIC:13852; reactive part N(1)-methylpseudouridine 5'-phosphate residue (CHEBI:74890, position 1191)
- S-adenosyl-L-methionine [S-adenosyl-L-methionine zwitterion]: CHEBI:59789; formula C15H23N6O5S, charge 1; SMILES C[S+](CC[C@H]([NH3+])C(=O)[O-])C[C@H]1O[C@@H](n2cnc3c(N)ncnc32)[C@H](O)[C@@H]1O
- N(1)-methyl-N(3)-[(3S)-3-amino-3-carboxypropyl]pseudouridine(1191) in yeast 18S rRNA: GENERIC:16309; reactive part N(1)-methyl-N(3)-[(3S)-3-amino-3-carboxypropyl]-pseudouridine residue (CHEBI:146234, position 1191)
- S-methyl-5'-thioadenosine [5'-S-methyl-5'-thioadenosine]: CHEBI:17509; formula C11H15N5O3S, charge 0; SMILES CSC[C@H]1O[C@@H](n2cnc3c(N)ncnc32)[C@H](O)[C@@H]1O
- H(+) [hydron]: CHEBI:15378; formula H, charge 1; SMILES [H+]
Reaction SMILES (left to right): *O[C@H]1[C@@H](O)[C@H](C2=CN(C)C(=O)NC2=O)O[C@@H]1COP(*)(=O)[O-].C[S+](CC[C@H]([NH3+])C(=O)[O-])C[C@H]1O[C@@H](N2C=NC3=C2N=CN=C3N)[C@H](O)[C@@H]1O>>*O[C@H]1[C@@H](O)[C@H](C2=CN(C)C(=O)N(CC[C@H]([NH3+])C(=O)[O-])C2=O)O[C@@H]1COP(*)(=O)[O-].CSC[C@H]1O[C@@H](N2C=NC3=C2N=CN=C3N)[C@H](O)[C@@H]1O.[H+]
Status: approved, chemically balanced.

Enzymes curated in Swiss-Prot (2 proteins, 2 organisms):
- Saccharomyces cerevisiae (strain ATCC 204508 / S288c) (Baker's yeast): TSR3, 18S rRNA aminocarboxypropyltransferase (Q12094; physiological direction left-to-right; experimental; PMID:27084949)
- Schizosaccharomyces pombe (strain 972 / ATCC 24843) (Fission yeast): tsr3, 18S rRNA aminocarboxypropyltransferase (Q10409; physiological direction left-to-right; by similarity)

Literature: PMID:27084949

These participants make up RHEA:63300: N(1)-methylpseudouridine(1191) in yeast 18S rRNA + S-adenosyl-L-methionine = N(1)-methyl-N(3)-[(3S)-3-amino-3-carboxypropyl]pseudouridine(1191) in yeast 18S rRNA + S-methyl-5'-thioadenosine + H(+)
Gene Ontology function: GO:0106388 rRNA small subunit aminocarboxypropyltransferase activity
Specific form of: an N(1)-methylpseudouridine in rRNA + S-adenosyl-L-methionine = N(1)-methyl-N(3)-[(3S)-3-amino-3-carboxypropyl]pseudouridine in rRNA + S-methyl-5'-thioadenosine + H(+) (RHEA:63296)
